Vitamin K
Rattus norvegicus, Comparative Toxicogenomics Database, MeSH D014812

Vitamin K affects the expression of mRNA:
- Akr1c14, Cyp11a1, Fnta, Lss, Mvd, Rabggta, Rabggtb, Rrad (PMID 16844298)
- Fgg, Orm1 (PMID 16636460)

Vitamin K deficiency results in decreased expression of mRNA:
- Cyp11a1 (PMID 21894328)

Vitamin K deficiency results in decreased expression of protein:
- Cyp11a1 (PMID 21894328)

Vitamin K affects the carboxylation of protein:
- Gas6 (PMID 9163328)

Interactions in context:
- [Warfarin co-treated with Vitamin K co-treated with Quercetin] results in increased expression of ACTA2 mRNA (PMID 23117658)
- Quercetin inhibits the reaction [[Warfarin co-treated with Vitamin K] results in increased expression of AXIN2 mRNA] (PMID 23117658)
- [Warfarin co-treated with Vitamin K] results in increased expression of AXIN2 mRNA (PMID 23117658)
- Quercetin inhibits the reaction [[Warfarin co-treated with Vitamin K] results in increased expression of BGLAP mRNA] (PMID 23117658)
- [Warfarin co-treated with Vitamin K] results in increased expression of BGLAP mRNA (PMID 23117658)
- Vitamin K inhibits the reaction [9,10-Dimethyl-1,2-benzanthracene results in decreased activity of CAT protein] (PMID 33063951)
- Quercetin inhibits the reaction [[Warfarin co-treated with Vitamin K] results in increased expression of CCND1 mRNA] (PMID 23117658)
- [Warfarin co-treated with Vitamin K] results in increased expression of CCND1 mRNA (PMID 23117658)
- [Warfarin co-treated with Vitamin K co-treated with Quercetin] results in increased expression of CNN1 mRNA (PMID 23117658)
- Quercetin inhibits the reaction [[Warfarin co-treated with Vitamin K] results in increased expression of COL1A1 mRNA] (PMID 23117658)
- [Warfarin co-treated with Vitamin K] results in increased expression of COL1A1 mRNA (PMID 23117658)
- Vitamin K inhibits the reaction [9,10-Dimethyl-1,2-benzanthracene results in increased expression of CSF2 mRNA] (PMID 33063951)
- Lipopolysaccharides promotes the reaction [Vitamin K deficiency results in decreased expression of CYP11A1 mRNA] (PMID 21894328)
- Lipopolysaccharides promotes the reaction [Vitamin K deficiency results in decreased expression of CYP11A1 protein] (PMID 21894328)
- Vitamin K affects the reaction [9,10-Dimethyl-1,2-benzanthracene affects the activity of GPT protein] (PMID 33063951)
- Quercetin inhibits the reaction [[Warfarin co-treated with Vitamin K] results in increased phosphorylation of GSK3B protein] (PMID 23117658)
- [Warfarin co-treated with Vitamin K] results in increased phosphorylation of GSK3B protein (PMID 23117658)
- Vitamin K inhibits the reaction [9,10-Dimethyl-1,2-benzanthracene results in increased expression of IL17A mRNA] (PMID 33063951)
- [Warfarin co-treated with Vitamin K] results in increased expression of IL1B mRNA (PMID 23117658)
- [Warfarin co-treated with Vitamin K] results in increased expression of IL6 mRNA (PMID 23117658)
- [Vitamin K co-treated with Warfarin] results in increased carboxylation of MGP protein (PMID 23223575)
- [Warfarin co-treated with Vitamin K co-treated with Quercetin] results in increased expression of MYH1 mRNA (PMID 23117658)
- Quercetin inhibits the reaction [[Warfarin co-treated with Vitamin K] results in increased expression of NUMB mRNA] (PMID 23117658)
- [Warfarin co-treated with Vitamin K] results in increased expression of NUMB mRNA (PMID 23117658)
- Vitamin K deficiency promotes the reaction [Lipopolysaccharides results in increased phosphorylation of RELA protein] (PMID 21894328)
- Quercetin inhibits the reaction [[Warfarin co-treated with Vitamin K] results in increased expression of RUNX2 mRNA] (PMID 23117658)
- [Warfarin co-treated with Vitamin K] results in increased expression of RUNX2 mRNA (PMID 23117658)
- [Warfarin co-treated with Vitamin K] results in increased expression of SPP1 mRNA (PMID 23117658)
- [Warfarin co-treated with Vitamin K co-treated with Quercetin] results in increased expression of TAGLN mRNA (PMID 23117658)
- Quercetin inhibits the reaction [[Warfarin co-treated with Vitamin K] results in increased expression of TCF4 mRNA] (PMID 23117658)
- [Warfarin co-treated with Vitamin K] results in increased expression of TCF4 mRNA (PMID 23117658)
- Quercetin inhibits the reaction [[Warfarin co-treated with Vitamin K] results in increased expression of and results in increased activity of TGM2 protein] (PMID 23117658)
- [Warfarin co-treated with Vitamin K] results in increased expression of and results in increased activity of TGM2 protein (PMID 23117658)
- [Warfarin co-treated with Vitamin K] results in increased expression of TNF mRNA (PMID 23117658)
- VKORC1 protein results in increased secretion of Vitamin K (PMID 36403723)
- VKORC1L1 protein results in increased secretion of Vitamin K (PMID 36403723)

Effects on cell and tissue processes:
- Vitamin K inhibits the reaction [9,10-Dimethyl-1,2-benzanthracene results in decreased alkaline phosphatase activity], in Liver (PMID 33063951)
- Vitamin K inhibits the reaction [9,10-Dimethyl-1,2-benzanthracene results in increased alkaline phosphatase activity], in Serum (PMID 33063951)
- Vitamin K inhibits the reaction [9,10-Dimethyl-1,2-benzanthracene results in decreased D-glutamyltransferase activity], in Liver (PMID 33063951)
- Vitamin K inhibits the reaction [9,10-Dimethyl-1,2-benzanthracene results in increased D-glutamyltransferase activity], in Serum (PMID 33063951)
- Vitamin K affects glutathione metabolic process, in Serum (PMID 33063951)
- [Vitamin K affects glutathione metabolic process] which results in increased abundance of Glutathione, in Serum (PMID 33063951)
- Vitamin K inhibits the reaction [[9,10-Dimethyl-1,2-benzanthracene affects glutathione metabolic process] which results in decreased abundance of Glutathione], in Serum (PMID 33063951)
- Vitamin K inhibits the reaction [[9,10-Dimethyl-1,2-benzanthracene affects glutathione metabolic process] which results in decreased abundance of Glutathione], in Liver (PMID 33063951)
- Vitamin K inhibits the reaction [9,10-Dimethyl-1,2-benzanthracene results in decreased glutathione peroxidase activity], in Liver (PMID 33063951)
- Vitamin K inhibits the reaction [9,10-Dimethyl-1,2-benzanthracene results in decreased glutathione transferase activity], in Liver (PMID 33063951)
- Vitamin K inhibits the reaction [9,10-Dimethyl-1,2-benzanthracene results in decreased glutathione transferase activity], in Serum (PMID 33063951)
- Vitamin K inhibits the reaction [9,10-Dimethyl-1,2-benzanthracene results in decreased lactate dehydrogenase activity], in Liver (PMID 33063951)
- Vitamin K inhibits the reaction [9,10-Dimethyl-1,2-benzanthracene results in increased lactate dehydrogenase activity], in Serum (PMID 33063951)
- Vitamin K inhibits the reaction [[9,10-Dimethyl-1,2-benzanthracene affects L-ascorbic acid metabolic process] which results in decreased abundance of Ascorbic Acid], in Serum (PMID 33063951)
- Vitamin K inhibits the reaction [9,10-Dimethyl-1,2-benzanthracene results in decreased L-aspartate:2-oxoglutarate aminotransferase activity], in Liver (PMID 33063951)
- Vitamin K inhibits the reaction [9,10-Dimethyl-1,2-benzanthracene results in increased L-aspartate:2-oxoglutarate aminotransferase activity], in Serum (PMID 33063951)
- Vitamin K inhibits the reaction [[9,10-Dimethyl-1,2-benzanthracene affects lipid catabolic process] which results in increased abundance of Malondialdehyde], in Serum (PMID 33063951)
- Vitamin K inhibits the reaction [[9,10-Dimethyl-1,2-benzanthracene affects lipid catabolic process] which results in increased abundance of Malondialdehyde], in Liver (PMID 33063951)
- Vitamin K inhibits the reaction [[9,10-Dimethyl-1,2-benzanthracene affects nitric oxide metabolic process] which results in increased abundance of Nitric Oxide], in Serum (PMID 33063951)
- Vitamin K inhibits the reaction [[9,10-Dimethyl-1,2-benzanthracene affects nitric oxide metabolic process] which results in increased abundance of Nitric Oxide], in Liver (PMID 33063951)
- Clomiphene promotes the reaction [Diethylstilbestrol inhibits the reaction [Vitamin K results in increased positive regulation of blood coagulation]], in Blood (PMID 2821645)
- Clomiphene promotes the reaction [Ethinyl Estradiol inhibits the reaction [Vitamin K results in increased positive regulation of blood coagulation]], in Blood (PMID 2821645)
- Clomiphene promotes the reaction [Hexestrol inhibits the reaction [Vitamin K results in increased positive regulation of blood coagulation]], in Blood (PMID 2821645)
- Diethylstilbestrol inhibits the reaction [Vitamin K results in increased positive regulation of blood coagulation], in Blood (PMID 2821645)
- Ethinyl Estradiol inhibits the reaction [Vitamin K results in increased positive regulation of blood coagulation], in Blood (PMID 2821645)
- Hexestrol inhibits the reaction [Vitamin K results in increased positive regulation of blood coagulation], in Blood (PMID 2821645)
- Quercetin inhibits the reaction [[Warfarin co-treated with Vitamin K] results in increased regulation of blood pressure], in Arteries (PMID 23117658)
- [Warfarin co-treated with Vitamin K] results in increased regulation of blood pressure, in Arteries (PMID 23117658)
- Vitamin K inhibits the reaction [9,10-Dimethyl-1,2-benzanthracene results in decreased superoxide dismutase activity], in Liver (PMID 33063951)
- Vitamin K inhibits the reaction [9,10-Dimethyl-1,2-benzanthracene results in decreased superoxide dismutase activity], in Serum (PMID 33063951)
- [dehydroacetic acid affects vitamin K metabolic process] which results in decreased abundance of and results in decreased secretion of Vitamin K, in Liver, Cell Line (PMID 36403723)
- VKORC1L1 protein inhibits the reaction [[dehydroacetic acid affects vitamin K metabolic process] which results in decreased secretion of Vitamin K], in Liver, Cell Line (PMID 36403723)
- VKORC1 protein inhibits the reaction [[dehydroacetic acid affects vitamin K metabolic process] which results in decreased secretion of Vitamin K], in Liver, Cell Line (PMID 36403723)
